tri-(2-chloroisopropyl)phosphate
Larus argentatus, Comparative Toxicogenomics Database, MeSH C072782

Effects on cell and tissue processes:
- tri-(2-chloroisopropyl)phosphate results in decreased cell population proliferation (PMID 26894911)
